Caption: The network of common pathways. Each node represents the pathway, the size and the color depth of each node indicate the number of common core miRNAs between COPD and NSCLC in that pathway; also, the thickness of an edge in this network represents the number of shared miRNAs between the two pathways. P53 signaling, cell cycle, and non-small cell lung cancer pathways have the highest number of common miRNAs between COPD and NSCLC, in which the number of core miRNAs in p53 signaling, cell cycle, and non-small cell lung cancer pathways are 15, 15, and 10, respectively
Paper: Identification of common microRNA between COPD and non-small cell lung cancer through pathway enrichment analysis. Amirhossein Fathinavid, et al. BMC Genom Data. 2021;22:41. PMC8507163, F2
Pathway figure: Identification of common microRNA between COPD and non-small cell lung cancer through pathway enrichment analysis
